# MleR - Streptococcaceae

Organism: Streptococcaceae
Source: RegPrecise 3
Regulator type: Transcription factor
Regulation mode: activator
Genomes: Streptococcus mutans UA159 (1 genes); Lactococcus lactis subsp. cremoris SK11 (1 genes); Lactococcus lactis subsp. lactis Il1403 (2 genes); Streptococcus sanguinis SK36 (2 genes); Streptococcus gordonii str. Challis substr. CH1 (3 genes); Streptococcus gallolyticus UCN34 (3 genes)
Most common sites: ATAAAAAATACTTAT, ATAAATATTACTTAT, ATAAATAAAATTTAT, ATAAAATAAATTAAT, TTAAATGATATTTAT, ATCAAATTTATTTAT

Regulated gene orthologs, most conserved first:
- mleR (Malate utilization transcrtional regulator MleR, LysR family): 4 of 6 genomes (SMU.135, LACR_0942, SGO_0370, GALLO_2050)
- mleS (Malolactic enzyme): 4 of 6 genomes (L121483, SSA_0297, SGO_0372, GALLO_2049)
- mleP (Malate permease): 4 of 6 genomes (L123159, SSA_0298, SGO_0373, GALLO_2048)

Biological process: Malate utilization
Effector: L-malate
Regulator family: LysR
